A drug

## Properties
- Formula: C25H44O5
- Exact mass: 424.3189
- Mol weight: 424.61

## Efficacy
- Antiglaucoma

## Diseases
- Open-angle glaucoma

## Targets
- PTGFR

## Pathways of the targets
- Calcium signaling pathway (hsa04020)
- Neuroactive ligand-receptor interaction (hsa04080)

## Class
- Hormonal agent
- DG01961  Prostaglandin derivative
- DG01960  Prostaglandin F derivative
- Ophthalmic agent
- DG03201  Intraocular pressure lowering agent

This drug is Isopropyl unoprostone (JAN).
KEGG drug D01452
Also called: Unoprostone isopropyl; Rescula (TN)

## Classification
- Anatomical Therapeutic Chemical (ATC) classification > S SENSORY ORGANS > S01 OPHTHALMOLOGICALS > S01E ANTIGLAUCOMA PREPARATIONS AND MIOTICS > S01EE Prostaglandin analogues > S01EE02 Unoprostone
- Therapeutic category of drugs in Japan > 1  Agents affecting nervous system and sensory organs > 13  Agents affecting sensory organs > 131  Ophthalmic agents > 1319  Others
- Drug groups > Hormonal agent > DG01961  Prostaglandin derivative > DG01960  Prostaglandin F derivative > DG01139  Unoprostone
- Drug groups > Ophthalmic agent > DG03201  Intraocular pressure lowering agent > DG01139  Unoprostone
- Target-based classification of drugs > G Protein-coupled receptors > Rhodopsin family > Prostaglandin > PTGFR
- New drug approvals in the USA [br08319.html] > New molecular entities and new therapeutic biological products
- New drug approvals in the USA, Europe and Japan [br08328.html] > Approval dates by FDA, EMA and PMDA

## Comment
- Prostaglandin derivative
- Therapeutic category: 1319
- ATC code: S01EE02
- Chemical structure group: DG01139
- Product (DG01139): D01452<JP>

## Cross-references
- CAS: 120373-24-2
- PubChem: 7848515
- ChEBI: 31731
- LigandBox: D01452
- J-GLOBAL: J615.830G
